# ZNF207 (zinc finger protein 207)

Organism: Homo sapiens
Source: CollecTRI2
Regulator class: DNA-binding transcription factor
Content: signed links from curated resources and from text mining of abstracts (ExTRI2); counts in brackets are statements of an increase or a decrease

Activated targets (3):
- AURKA (aurora kinase A): ExTRI2; PMID 29263080
- BUB3 (BUB3 mitotic checkpoint protein): ExTRI2 (2 up, 0 down); PMID 26438829, 24462187
- POLR3G (RNA polymerase III subunit G): ExTRI2; PMID 37894362

Targets with no sign in the literature, given a positive sign by the database's default rules (2):
- IDO1 (indoleamine 2,3-dioxygenase 1): ExTRI2; PMID 35246476
- OTX2 (orthodenticle homeobox 2): ExTRI2; PMID 30349051
